SynGO synapse annotation of Gapdh
Organism: Rattus norvegicus
Type: Gene Ontology causal activity model
Rationale: Results section: "Immunostaining of G3PD in Brain Slice" - Literal:"As many as 66% of all morphologically identifiable synapses with well-defined PSDs exhibited immunoreactivity, including symmetric and asymmetric synapses and those with perforated PSDs." Figure 1 Legend: - Literal: "The G3PD antibody was diluted 1:2,000. T marks unlabeled terminals whereas arrowheads mark immunoreactive PSD at a dendritic spine." Discussion, 3rd paragrah : -Literal: "Our finding of G3PD*, PGK, LDH, aldolase, and possibly other glycolytic enzymes in the PSD suggests there exists at the PSD level a rather complete glycolytic complex for the generation of ATP". *G3PD = GAPDH. Experimental description: Figure 1 Legend: "Electron micrographic localization of rat visual cortex G3PD"
Gene products: Gapdh

Annotated activities:
1. activity of Gapdh [PMID 9371836]
   occurs in: postsynaptic density, intracellular component (part of glutamatergic synapse (part of neocortex)) [PMID 9371836]